Relations of Homo sapiens SNORD115-47 in Comparative Toxicogenomics Database, through Pathway Commons

SNORD115-47 is affected by bisphenol A [PMID 31601247].